MNXR133833: D-aspartate oxidase

Reaction: N-methyl-D-aspartic acid + O2 + H2O = H(+) + methylamine + oxaloacetate + H2O2
Mass and charge balanced.
Compounds:
- N-methyl-D-aspartic acid (MNXM19715; chebi:31882), C5H9NO4, charge 0, SMILES CN[C@H](CC(=O)O)C(=O)O
- O2 (MNXM735438; chebi:15379), O2, charge 0, SMILES O=O
- H2O (WATER; mnx:WATER), H2O, charge 0, SMILES [H]O[H]
- H(+) (MNXM1; mnx:PROTON), H, charge 1, SMILES [H+]
- methylamine (MNXM255; chebi:59338), CH6N, charge 1, SMILES [H]C([H])([H])[N+]([H])([H])[H]
- oxaloacetate (MNXM46; chebi:16452), C4H2O5, charge -2, SMILES O=C([O-])CC(=O)C(=O)[O-]
- H2O2 (MNXM732620; chebi:16240), H2O2, charge 0, SMILES [H]OO[H]
EC numbers: 1.4.3.1 (D-aspartate oxidase); 1.4.3.3 (D-amino-acid oxidase)

The same reaction in each source database:
- SABIO-RK 9600: H2O + O2 + N-Methyl-D-aspartic acid = H2O2 + Oxaloacetate + Methylamine
